Organism: Homo sapiens

Regulation collected from pathway and interaction resources:
[this gene product] ([this gene product]) activates (majority of sources) or inhibits [this gene product] [DIP, HINT, HPRD, PhosphoSite, SIGNOR, dbPTM, iPTMnet, phosphoELM; PMID 22153499, 10022833, 11297560, 1833648, 9380408, 11850825, 15297464, 2160591, 7579387, 8981370, 11513742, 15217985, 1708091, 17132624, 7526094, 7730365, 8798707, 19369195, 20489731, 20504948]
CSF1 (Macrophage colony-stimulating factor 1) activates [this gene product] [CellCall, CellChatDB, CellPhoneDB, CellTalkDB, Cui2007, DIP, DLRP, EMBRACE, Fantom5, Guide2Pharma, HINT, HPMR, HPRD, ICELLNET, IntAct, KEGG, Ramilowski2015, SIGNOR, SPIKE, STRING, UniProt, Wang, connectomeDB2020, iTALK, scConnect; PMID 2408759, 7883784, 8355686, 22153499, 22483114, 22902366, 26235028, 1702217, 26095744, 24890514, 39416792]
IL34 (Interleukin-34) activates [this gene product] [CellChatDB, CellPhoneDB, CellTalkDB, Cellinker, DIP, EMBRACE, Fantom5, HINT, ICELLNET, IntAct, KEGG, REACH, Ramilowski2015, Reactome, SIGNOR, STRING, Sparser, connectomeDB2020, iTALK, scConnect; PMID 30205037, 22729249, 31616414, 22483114, 23478061, 26095744, 29796177, 24890514, 39416792, 18467591]
CBL (E3 ubiquitin-protein ligase CBL) inhibits [this gene product] [HINT, HPRD, LMPID, Lit-BM-17, Wang; PMID 11847211, 11850825, 15737992, 10025673, 10648820, 7782294]
CEBPA (CCAAT/enhancer-binding protein alpha) activates [this gene product] [SPIKE; PMID 15676205]
CSF1+IL34 complex acts on [this gene product] [ICELLNET; PMID 26095744]
ELAVL1 (ELAV-like protein 1) activates [this gene product] [SPIKE; PMID 19151756]
FOXP1 (Forkhead box protein P1) acts on [this gene product] [SPIKE; PMID 15286807]
PAX5 (Paired box protein Pax-5) inhibits [this gene product] [SPIKE; PMID 15676205]
PTPN1 (Tyrosine-protein phosphatase non-receptor type 1) inhibits [this gene product] [NCI-PID, Wang; PMID 16477024]
PTPN2 (Tyrosine-protein phosphatase non-receptor type 2) inhibits [this gene product] [NCI-PID, Wang; PMID 16705167]
RUNX1 (Runt-related transcription factor 1) activates [this gene product] [KEGG, SPIKE; PMID 15676205]
SOCS3 (Suppressor of cytokine signaling 3) inhibits [this gene product] [HPRD, Wang; PMID 12133942]
SPI1 (Transcription factor PU.1) activates [this gene product] [KEGG, SPIKE, Wang; PMID 8264604]
Signalling regulators without a cited paper, each inhibits [this gene product]: CBLB, CBLC, ITCH, MDM2, MYB, NEDD4, NEDD4L, RNF41, SMURF1, SMURF2, TRAF6, WWP1 [Wang]
Signalling regulators without a cited paper, each acts on [this gene product]: CSF2 [CellTalkDB, Fantom5, Guide2Pharma, Ramilowski2015, iTALK, scConnect]; CSF3 [CellTalkDB, EMBRACE, Fantom5, Guide2Pharma, Ramilowski2015, iTALK, scConnect]
Signalling regulators without a cited paper, each activates [this gene product]: ETS1, ETS2 [Wang]
RUNX1 (Runt-related transcription factor 1) induces transcription of [this gene product] [ExTRI, KEGG, Pavlidis2021, TRRUST, DoRothEA confidence A; PMID 16007221, 17589498, 8577711, 8585955, 9209363]
SPI1 (Transcription factor PU.1) induces transcription of [this gene product] [ARACNe-GTEx, DoRothEA-A, ExTRI, KEGG, PAZAR, TFactS, DoRothEA confidence A; PMID 17116688, 8264604, 8302571, 9506963]
ETS2 (Protein C-ets-2) induces transcription of [this gene product] [ExTRI, NTNU.Curated; PMID 8552081, 8981363, 9506963]
NR3C1 (Glucocorticoid receptor) induces transcription of [this gene product] [GEREDB, TRRUST, DoRothEA confidence D; PMID 11891846, 15118624]
PAX5 (Paired box protein Pax-5) represses transcription of [this gene product] [ExTRI, Pavlidis2021; PMID 16482219, 21549805]
FOXP1 (Forkhead box protein P1) represses transcription of [this gene product] [DoRothEA-A, PAZAR, SIGNOR, TFe, DoRothEA confidence A; PMID 15286807]
HDLBP (Vigilin) represses transcription of [this gene product] [SIGNOR; PMID 33941620]
RUNX2 (Runt-related transcription factor 2) represses transcription of [this gene product] [ExTRI, NTNU.Curated; PMID 19179305]
hsa-miR-155-5p targets the mRNA of [this gene product] [miRTarBase; PMID 21355095, 24198819]
hsa-miR-22-3p targets the mRNA of [this gene product] [miRTarBase; PMID 24198819]
hsa-miR-34a targets the mRNA of [this gene product] [miRTarBase; PMID 24198819]
11617559 inhibits [this gene product] [SIGNOR; PMID 22037378]
11676971 inhibits [this gene product] [SIGNOR; PMID 22037378]
9869779 inhibits [this gene product] [SIGNOR; PMID 22037378]
Small molecules without a cited paper, each acts on [this gene product]: 10113978, 216239, 25141092, 3062316, 5291, 5329102, 86267612 [CancerDrugsDB]
Phosphorylation at Tyr546 by [this gene product] [PhosphoSite]
Phosphorylation at Ser560 by [this gene product] [KEA; PMID 15297464]
Phosphorylation at Tyr561 by [this gene product] [KEA, PhosphoSite, RLIMS-P, SIGNOR, phosphoELM; PMID 15297464]
Phosphorylation at Tyr699 by [this gene product] [PhosphoSite, SIGNOR, phosphoELM; PMID 15297464]
Phosphorylation at Tyr708 by [this gene product] [SIGNOR; PMID 15297464]
Phosphorylation at Tyr723 by [this gene product] [RLIMS-P, SIGNOR; PMID 15297464, 24336230]
Phosphorylation at Tyr809 by [this gene product] [HPRD, KEA, PhosphoSite, RLIMS-P, SIGNOR, phosphoELM; PMID 15297464, 1833648, 7579387, 24336230]
Phosphorylation at Tyr969 by [this gene product] [SIGNOR; PMID 15297464]

Intercellular roles and location: adhesion, cell adhesion, cell surface, extracellular, intracellular, plasma membrane, plasma membrane transmembrane, receptor, transmembrane, transmembrane predicted
SIGNOR pathways: iCAF signaling in PDAC

Target: CSF1R
Identifier: P07333
Protein name: Macrophage colony-stimulating factor 1 receptor